Relations of Homo sapiens YWHAE in INOH, through Pathway Commons
The pairs below are inferred automatically from reactions and complexes. Any citations are for those, not for the pair itself. Where INOH names a whole class, such as kinases, every member is listed, tested or not.

YWHAE changes the state of LEF1 [PMID 15066285, 15473860]; TCF7 [PMID 15066285, 15473860]; TCF7L1 [PMID 15066285, 15473860]; TCF7L2 [PMID 15066285, 15473860].
YWHAE controls transport of LEF1 [PMID 15066285, 15473860]; TCF7 [PMID 15066285, 15473860]; TCF7L1 [PMID 15066285, 15473860]; TCF7L2 [PMID 15066285, 15473860].